MNXR204653: reaction in the MetaNetX namespace

Reaction: PMF (MNXM01) [side 1] + dextrorphan O-glucosiduronic acid (MNXM737244) [side 1] = PMF (MNXM01) [side 2] + dextrorphan O-glucosiduronic acid (MNXM737244) [side 2]
Mass and charge balanced. Transport between compartments.
Compounds:
- PMF (MNXM01; mnx:PMF), H, charge 1, SMILES [H+]
- dextrorphan O-glucosiduronic acid (MNXM737244; chebi:32645), C23H31NO7, charge 0, SMILES CN1CC[C@@]23CCCC[C@@H]2[C@@H]1CC1=CC=C(OC2O[C@H](C(=O)O)[C@@H](O)[C@H](O)[C@H]2O)C=C13

The same reaction in each source database:
- VMH DXO_GLCt2: h [extracellular] + Dextrorphan O-Glucuronide [extracellular] => h [cytosol] + Dextrorphan O-Glucuronide [cytosol]
- VMH DXO_GLCt2pp: h [periplasm] + Dextrorphan O-Glucuronide [periplasm] => h [cytosol] + Dextrorphan O-Glucuronide [cytosol]
